RGS11: innate immunity interactions
Curated in InnateDB. Organism: Homo sapiens.

- RGS11 interacts with EGR1 (physical association; RGS11 dna). chromatin immunoprecipitation assay, prostate cancer cell line, PMID 19032775